Organism: Escherichia coli K-12 MG1655
Source: ECMDB

## Proteins
Acetolactate synthase isozyme 3 large subunit (ilvI, b0077, P00893); Acetolactate synthase isozyme 3 small subunit (ilvH, b0078, P00894); DNA-directed RNA polymerase subunit alpha (rpoA, b3295, P0A7Z4); DNA-directed RNA polymerase subunit beta (rpoB, b3987, P0A8V2); DNA-directed RNA polymerase subunit beta' (rpoC, b3988, P0A8T7); Leucine-responsive regulatory protein (lrp, b0889, P0ACJ0)

Pathway: Operon: acetolactate synthase III activation (PW001881)